MYC-driven self-reinforcing loop in ESCs
Multiple Roles of MYC in Integrating Regulatory Networks of Pluripotent Stem Cells. Luca Fagnocchi, et al. Front Cell Dev Biol. 2017;5:7. PMC5289991, F2

The MYC-driven self-reinforcing loop in ESCs. (A) MYC-dependent ESCs are maintained in presence of OHT, which activate MYC-ER, finally leading to its nuclear localization. In the nucleus, MYC-ER stimulates a self-reinforcing positive feedback loop. Together with PRC2, MYC represses antagonist of the WNT pathway, such as DKK and SFRP family members, thus resulting in activation of the WNT pathway. Consequently, active β-catenin translocates into the nucleus, where, among its targets, it transcriptionally activates both myc and mycn. Endogenous MYC and MYCN, in turn, reinforce this mechanism by contributing to the repression of WNT antagonists. The feedback positive loop is also sustained by the fact that MYC mediates the inhibition of the destruction complex (AXIN, APC, GSK3β) function, resulting in reduction of GSK3β-dependent degradation of both MYC/MYCN and β-catenin (Fagnocchi et al., ). (B) Role of MYC in sustaining mESCs identity in MYC-dependent vs. 2i/LIF maintained cells. MYC-dependent cells rely on MYC for the concomitant down-regulation of MAPK/ERK and up-regulation of WNT pathways (Chappell et al., ; Fagnocchi et al., ). In addition, it also sustains proliferation by inducing the biosynthetic machinery. Once MYC activity is lost, by either knocking down myc/mycn or by inactivating MYC-ER after short-term exposure to OHT, mESCs differentiate spontaneously as both the proliferation and the maintenance of pluripotency gene expression are affected (Cartwright et al., ; Fagnocchi et al., ). On the contrary, in 2i/LIF cultured cells, chemical inhibitors bypass the role of MYC in modulating signaling pathways. Indeed, CHIR and PD activate and inhibit WNT and MAPK/ERK pathways, respectively (Cole et al., ; Ying et al., ). Accordingly, MYC is less expressed in 2i/LIF mESCs (Marks et al., ). Nonetheless, MYC still have a key function in 2i/LIF medium, as its deletion leads to impairment of the biosynthetic machinery and entrance of ESCs in a reversible dormant state (Scognamiglio et al., ). Concomitantly, the pluripotency is not affected as chemical inhibitors still modulate signaling to the core TRN even in the absence of MYC. Solid green and red arrows indicate high or low expression on nearby genes, respectively. Solid black arrows and flat lines indicate activation or repression, respectively. Red crosses indicate inhibition of related functions.

Candidate Homo sapiens genes, from OCR of the figure and alias matching: LRP6, LRP5, APC, GSK3B, MYCN, MYC, AEBP2, MAX, LIF, NANOG, SOX2, DUSP7, DUSP2
Candidate Mus musculus genes, from OCR of the figure and alias matching: Lrp6, Lrp5, Apc, Gsk3b, Mycn, Myc, Suz12, Ezh2, Eed, Aebp2, Max, Lif, Pd, Nanog, Sox2, Dusp7, Dusp2
